Pathway: chorismate biosynthesis
Organism: Methylacidiphilum infernorum (isolate V4) (Methylokorus infernorum (strain V4))

Class: Metabolic intermediate biosynthesis

Sub-pathway: chorismate from D-erythrose 4-phosphate and phosphoenolpyruvate
Step 2 of 7: 3-dehydroquinate synthase, gene aroB (Minf_0907), UniProt B3DUF9, EC 4.2.3.4
  7-phospho-2-dehydro-3-deoxy-D-arabino-heptonate = 3-dehydroquinate + phosphate [RHEA:21968]
  Cofactors: Co(2+), Zn(2+), NAD(+)
  Location: Cytoplasm
  Evidence for the pathway: by sequence model
Step 5 of 7: Shikimate kinase, gene aroK (Minf_0185), UniProt B3DXL1, EC 2.7.1.71
  shikimate + ATP = 3-phosphoshikimate + ADP + H(+) [RHEA:13121]
  Cofactors: Mg(2+)
  Location: Cytoplasm
  Function: Catalyzes the specific phosphorylation of the 3-hydroxyl group of shikimic acid using ATP as a cosubstrate.
  Evidence for the pathway: by sequence model
Step 7 of 7: Chorismate synthase, gene aroC (Minf_0184), UniProt B3DXL0, EC 4.2.3.5
  5-O-(1-carboxyvinyl)-3-phosphoshikimate = chorismate + phosphate [RHEA:21020]
  Cofactors: FMNH2
  Function: Catalyzes the anti-1,4-elimination of the C-3 phosphate and the C-6 proR hydrogen from 5-enolpyruvylshikimate-3-phosphate (EPSP) to yield chorismate, which is the branch point compound that serves as the starting substrate for the three terminal pathways of aromatic amino acid biosynthesis. This reaction introduces a second double bond into the aromatic ring system.
  Evidence for the pathway: by sequence model
